# FMN regulon

Organism: Bacillus halodurans C-125
Source: RegPrecise 3
Regulator type: RNA regulatory element
Size: 4 genes in 1 operons
Method: comparative genomics reconstruction; positions are relative to the first gene's start codon

Regulated operons:
Operon ribD-ribE-ribBA-ribH
  Element: TTATCCTTCGGGGCT... at -437 (score 105.2)
  ribD (BH1554): Diaminohydroxyphosphoribosylaminopyrimidine deaminase (EC 3.5.4.26) / 5-amino-6-(5-phosphoribosylamino)uracil reductase (EC 1.1.1.193)
  ribE (BH1555): Riboflavin synthase alpha chain (EC 2.5.1.9)
  ribBA (BH1556): 3,4-dihydroxy-2-butanone 4-phosphate synthase / GTP cyclohydrolase II (EC 3.5.4.25)
  ribH (BH1557): 6,7-dimethyl-8-ribityllumazine synthase (EC 2.5.1.9)

Biological process: Riboflavin biosynthesis
Effector: Flavin mononucleotide
Regulator family: RF00050
Regulog: FMN - Bacillales
